anthranilate synthase component II
KEGG ortholog K01658
Symbol: trpG
EC: 4.1.3.27

Reactions catalysed:
- Chorismate + Ammonia <=> Anthranilate + Pyruvate + H2O (R00985)
- Chorismate + L-Glutamine <=> Anthranilate + Pyruvate + L-Glutamate (R00986)

Pathways:
- Phenylalanine, tyrosine and tryptophan biosynthesis (map00400)
- Phenazine biosynthesis (map00405)
- Metabolic pathways (map01100)
- Biosynthesis of secondary metabolites (map01110)
- Biosynthesis of amino acids (map01230)
- Quorum sensing (map02024)
- Biofilm formation - Pseudomonas aeruginosa (map02025)

Modules:
- Tryptophan biosynthesis, chorismate => tryptophan (M00023)

Functional classification:
- Enzymes > 4. Lyases > 4.1  Carbon-carbon lyases > 4.1.3  Oxo-acid-lyases > 4.1.3.27  anthranilate synthase

Genes in model organisms:
- Arabidopsis thaliana (thale cress): AT1G24807, AT1G24909, AT1G25083, AT1G25155, ASB1, AT5G57890
- Oryza sativa japonica (Japanese rice): ASB2, ASB1
- Pseudomonas aeruginosa PAO1: trpG, phnB
- Synechocystis sp. PCC 6803: trpG

Cross-references:
- COG: COG0512
- GO: 0004049

References:
- Essar DW et al. Identification and characterization of genes for a second anthranilate synthase in Pseudomonas aeruginosa: interchangeability of the two anthranilate synthases and evolutionary implications. J Bacteriol 172:884-900 (1990) PMID:2153661
